MNXR131851: adenosine kinase

Reaction: 2-methyladenosine 5'-monophosphate + ADP = 2-methyladenosine + H(+) + ATP
Mass and charge balanced.
Compounds:
- 2-methyladenosine 5'-monophosphate (MNXM1364282; chebi:74770), C11H16N5O7P, charge 0, SMILES CC1=NC2=C(N=CN2[C@@H]2O[C@H](COP(=O)(O)O)[C@@H](O)[C@H]2O)C(N)=N1
- ADP (MNXM40333; chebi:456216), C10H12N5O10P2, charge -3, SMILES NC1=NC=NC2=C1N=CN2[C@@H]1O[C@H](COP(=O)([O-])OP(=O)([O-])[O-])[C@@H](O)[C@H]1O
- 2-methyladenosine (MNXM14293; chebi:19688), C11H15N5O4, charge 0, SMILES CC1=NC2=C(N=CN2[C@@H]2O[C@H](CO)[C@@H](O)[C@H]2O)C(N)=N1
- H(+) (MNXM1; mnx:PROTON), H, charge 1, SMILES [H+]
- ATP (MNXM3; chebi:30616), C10H12N5O13P3, charge -4, SMILES NC1=NC=NC2=C1N=CN2[C@@H]1O[C@H](COP(=O)([O-])OP(=O)([O-])OP(=O)([O-])[O-])[C@@H](O)[C@H]1O
EC numbers: 2.7.1.20 (adenosine kinase)

The same reaction in each source database:
- SABIO-RK 13215: ATP + 2-Methyladenosine = ADP + 2-Methyl-AMP
